MNXR174050: triacylglycerol-sterol O-acyltransferase

Reaction: DIACYLGLYCEROL + a 3beta-hydroxysteroid ester = Triacylglycerols + a 3beta-hydroxysteroid
Not balanced or not checked.
Compounds:
- DIACYLGLYCEROL (MNXM1108365; seedM:cpd26855), C5H6O5*2, charge 0, SMILES [*]C(=O)OCC(CO)OC([*])=O
- a 3beta-hydroxysteroid ester (MNXM728497; chebi:13610), C20H30O2*2, charge 0, SMILES [*]C(=O)O[C@H]1CCC2(C)C(CCC3C4CCC([*])C4(C)CCC32)C1
- Triacylglycerols (MNXM722171; seedM:cpd28278), C6H5O6*3, charge 0, SMILES [*]C(=O)OCC(COC([*])=O)OC([*])=O
- a 3beta-hydroxysteroid (MNXM729148; chebi:36836), C19H31O*, charge 0, SMILES [*]C1CCC2C3CCC4C[C@@H](O)CCC4(C)C3CCC12C
EC numbers: 2.3.1.77 (triacylglycerol--sterol O-acyltransferase)

The same reaction in each source database:
- ModelSEED rxn17482 (triacylglycerol-sterol O-acyltransferase; 2.3.1.77-RXN.c; triacylglycerol:3beta-hydroxysterol O-acyltransferase; triacylglycerol:sterol acyltransferase): 3-Beta-Hydroxysterols + Triacylglycerols = 3-Beta-Hydroxysterol-Esters + DIACYLGLYCEROL
